Organism: Pseudomonas aeruginosa PAO1
Location: Unknown
General function: salicylic acid biosynthetic process, chorismate metabolic process

Protein: salicylate biosynthesis protein PchB isochorismate-pyruvate lyase; chorismate mutase (pchB, PA4230)